Pathway figure: Differentially expressed genes in the cytokine-cytokine receptor interaction pathway (ko04060)
Paper: Deep sequencing of the uterine immune response to bacteria during the equine oestrous cycle. Christina D. Marth, et al. BMC Genomics. 2015;16:934. PMC4647707, F4
Candidate Homo sapiens genes, from OCR of the figure and alias matching: TNF, IL3, CCR6, INHBA, INHBB, INHBE, CCR9, CCL25, OSM, KDR, CCR4, FLT4, CCL21, CCR7, LIFR, IL2, CCL2, KIT, IL6ST, BMPR2, FLT3, CNTFR, CCL4, LTA, IL4, BMP2, LTBR, IL9R, IL9, IFNK, FAS, CCL23, SF1, LEP, IL21, CCR3, IL20RA, TSLP, IL20, IL24, EPOR, EPO, EDA, IL2RA, EDAR, GHR, GH2, PRL, PRLR, IL23R, MPL, IL26
Candidate Mus musculus genes, from OCR of the figure and alias matching: Tnf, Il3, Ccr6, Inhba, Inhbb, Inhbe, Ccr9, Ccl25, Osm, Kdr, Ccr4, Flt4, Ccr7, Lifr, Il2, Ccl2, Kit, Il6st, Mp, Bmpr2, Flt3, Cntfr, Ccl4, Lta, Il4, Bmp2, Ltbr, Ifna, Il9r, Il9, Ifnk, Fas, Sf1, Lep, Il21, Ccr3, Il20ra, Tslp, Il20, Il24, Epor, Epo, Il22, Eda, Il2ra, Edar, Ghr, Ccl9, Prl, Prlr, Il23r, Mpl

Caption: Differentially expressed genes in the cytokine-cytokine receptor interaction pathway (ko04060). Genes significantly up-regulated after inoculation of bacteria in both cycle stages are highlighted in green, genes only significantly up-regulated after inoculation in oestrus are highlighted in blue, those only significantly up-regulated in dioestrus in yellow and blue boxes around genes represent genes that were significantly higher in oestrus 3 h post-inoculation in comparison to dioestrus 3 h post inoculation. Genes in grey boxes were present in the horse transcriptome, but not differentially expressed, while genes in white boxes were not described as horse KO terms. The figure was created using the KEGG “Search and Color Pathway” tool
